Octazamide (USAN/INN)
KEGG drug D05221

## Properties
* Formula: C13H15NO2
* Exact mass: 217.1103
* Mol weight: 217.26

## Efficacy
* Analgesic

## Cross-references
* CAS: 56391-55-0
* PubChem: 47206940
* LigandBox: D05221
* NIKKAJI: J12.614D
